Plant Extracts
Cricetulus griseus, Comparative Toxicogenomics Database, MeSH D010936

Interactions in context:
- Plant Extracts inhibits the reaction [sodium arsenate results in decreased activity of CAT protein] (PMID 30333948)

Effects on cell and tissue processes:
- Plant Extracts inhibits the reaction [sodium arsenate results in increased apoptotic process], in CHO Cells (PMID 30333948)
- Plant Extracts inhibits the reaction [sodium arsenate results in increased cellular response to DNA damage stimulus], in CHO Cells (PMID 30333948)
- Plant Extracts inhibits the reaction [sodium arsenate results in increased reactive oxygen species biosynthetic process], in CHO Cells, Intracellular Space (PMID 30333948)
- Plant Extracts inhibits the reaction [sodium arsenate affects regulation of mitochondrial membrane potential], in CHO Cells (PMID 30333948)
- Plant Extracts inhibits the reaction [sodium arsenate results in decreased superoxide dismutase activity], in CHO Cells (PMID 30333948)
